EC 2.3.1.129: acyl-[acyl-carrier-protein]-UDP-N-acetylglucosamine O-acyltransferase (BRENDA) (part 2 of 3)
Reaction: (R)-3-hydroxytetradecanoyl-[acyl-carrier protein] + UDP-N-acetyl-alpha-D-glucosamine = an [acyl-carrier protein] + UDP-3-O-[(3R)-3-hydroxytetradecanoyl]-N-acetyl-alpha-D-glucosamine

Peng, D.; Hong, W.; Choudhury, B.P.; Carlson, R.W.; Gu, X.X. Moraxella catarrhalis bacterium without endotoxin, a potential vaccine candidate (2005), Infect. Immun., 73, 7569-7577.
Organisms: Moraxella catarrhalis, Moraxella catarrhalis O35E
Protein: lpxA (Q3BDJ0) (gene lpxA) [Moraxella catarrhalis, Moraxella catarrhalis O35E]
Natural substrates and products: the enzyme is responsible for the first step of lipid A biosynthesis [Moraxella catarrhalis, Moraxella catarrhalis O35E]
Variants: construction and characterization of an isogenic Moraxella catarrhalis lpxA mutant in strain O35E, which is viable despite the complete loss of cell surface lipooligosaccharides, the mutant strain shows significantly decreased toxicity in the Limulus amebocyte lysate assay, reduced resistance to normal human serum, reduced adherence to human epithelial cells, and enhanced clearance in lungs and nasopharynx in a mouse aerosol challenge model, phenotype, overview, the mutant elicits high levels of antibodies with bactericidal activity and provides protection against a challenge with the wild-type strain, thus the null LOS mutant is attenuated and may be a potential vaccine candidate against Moraxella catarrhalis [Moraxella catarrhalis]
Cloning: gene lpxA, DNA and amino acid sequence determination, subcloning in Escherichia coli, wild-type and mutant strains expression analysis [Moraxella catarrhalis]
Names used: LpxA [Moraxella catarrhalis]; UDP-N-acetylglucosamine acyltransferase [Moraxella catarrhalis]

Gong, H.; Murphy, A.; McMaster, C.R.; Byers, D.M. Neutralization of acidic residues in helix II stabilizes the folded conformation of acyl carrier protein and variably alters its function with different enzymes (2007), J. Biol. Chem., 282, 4494-4503.
Organisms: Vibrio harveyi
Protein: gene lpxA
Natural substrates and products: (R)-3-hydroxytetradecanoyl-[acyl-carrier protein] + UDP-N-acetyl-alpha-D-glucosamine -> [acyl-carrier protein] + UDP-3-O-(3-hydroxytetradecanoyl)-N-acetyl-alpha-D-glucosamine
Substrates and products: (R)-3-hydroxytetradecanoyl-[acyl-carrier protein] + UDP-N-acetyl-alpha-D-glucosamine -> [acyl-carrier protein] + UDP-3-O-(3-hydroxytetradecanoyl)-N-acetyl-alpha-D-glucosamine (i.e. (R)-3-hydroxymyristoyl-[acyl-carrier protein], the forward reaction direction is thermodynamically unfavorable, recombinant His-tagged enzyme, the activity with mutant acyl-carrier proteins is impaired, especially with mutations of the B-site of the acyl-carrier protein, recombinant wild-type and mutant ACP substrates, overview)
Metals and ions: Ca2+ (not as effective as Mg2+); Mg2+ (is required for stabilization of substrate acyl-carrier protein in a helical conformation); Mn2+ (not as effective as Mg2+)
Inhibitors (-): myristoyl-[acyl-carrier protein]
KM: the kinetic analysis of LpxA is complicated by the thermodynamically unfavorable reaction in the forward direction, overview
pH optimum: 8 (assay at)
Temperature optimum: 25 °C (assay at)
Names used: LpxA; UDP-N-acetylglucosamine acyltransferase

Ulaganathan, V.; Buetow, L.; Hunter, W.N. Nucleotide substrate recognition by UDP-N-acetylglucosamine acyltransferase (LpxA) in the first step of lipid A biosynthesis (2007), J. Mol. Biol., 369, 305-312.
Organisms: Escherichia coli
Protein: lpxA (P0A722) (lpxA (P0A722): gene lpxA)
Reaction and mechanism: a (3R)-3-hydroxyacyl-[acyl-carrier protein] + UDP-N-acetyl-alpha-D-glucosamine = an [acyl-carrier protein] + a UDP-3-O-[(3R)-3-hydroxyacyl]-N-acetyl-alpha-D-glucosamine (reaction mechanism, acylation occurs via nucleophilic attack of deprotonated UDP-GlcNAc on the acyl donor in a general base-catalyzed mechanism involving a catalytic dyad of His125 and Asp126, His125, the general base, interacts with the 3'-hydroxyl group of UDP-GlcNAc to generate the nucleophile, the Asp126 side-chain accepts a hydrogen bond from His125 and helps orient the general base to participate in catalysis); a (3R)-3-hydroxyacyl-[acyl-carrier protein] + UDP-N-acetyl-alpha-D-glucosamine = an [acyl-carrier protein] + a UDP-3-O-[(3R)-3-hydroxyacyl]-N-acetyl-alpha-D-glucosamine (reaction mechanism, acylation occurs via nucleophilic attack of deprotonated UDP-GlcNAc on the acyl donor in a general base-catalyzed mechanism involving a catalytic dyad of His125 and Asp126, His125, the general base, interacts with the 3'-hydroxyl group of UDP-GlcNAc to generate the nucleophile, the Asp126 side-chain accepts a hydrogen bond from His125 and helps orientate the general base to participate in catalysis)
Natural substrates and products: (R)-3-hydroxytetradecanoyl-[acyl-carrier protein] + UDP-N-acetyl-alpha-D-glucosamine -> [acyl-carrier protein] + UDP-3-O-(3-hydroxytetradecanoyl)-N-acetyl-alpha-D-glucosamine (the enzyme is responsible for the first step of lipid A biosynthesis, lipid A is an integral component of the lipopolysaccharide that forms the selective and protective outer monolayer of Gram-negative bacteria, and is essential for bacterial growth and viability)
Substrates and products: (R)-3-hydroxymyristoyl-[acyl carrier protein] + UDP-N-acetylglucosamine -> [acyl-carrier protein] + UDP-3-O-((3R)-3-hydroxymyristoyl)-alpha-D-glucosamine (first step in lipid A biosynthesis); (R)-3-hydroxytetradecanoyl-[acyl-carrier protein] + UDP-N-acetyl-alpha-D-glucosamine -> [acyl-carrier protein] + UDP-3-O-(3-hydroxytetradecanoyl)-N-acetyl-alpha-D-glucosamine (substrate binding site structure with prominent hydrophilic interactions between highly conserved clusters of residues Asn198, Glu200, Arg204 and Arg205 with UDP, and Asp74, His125, His144 and Gln161 with the GlcNAc moiety, these interactions serve to bind and orient the substrate for catalysis, overview); (R)-3-hydroxytetradecanoyl-[acyl-carrier protein] + UDP-N-acetyl-alpha-D-glucosamine -> [acyl-carrier protein] + UDP-3-O-(3-hydroxytetradecanoyl)-N-acetyl-alpha-D-glucosamine (substrate binding site structure with prominent hydrophilic interactions between highly conserved clusters of residues Asn198, Glu200, Arg204 and Arg205 with UDP, and Asp74, His125, His144 and Gln161 with the GlcNAc moiety, these interactions serve to bind and orientate the substrate for catalysis, overview); nucleotide substrate recognition by LpxA, overview
Inhibitors (-): peptide 920 (a pentadecapeptide)
Ki: 0.00005 mM for peptide 920 (peptide 920 disrupts LpxA interactions with the R-3-hydroxymyristoyl-ACP substrate)
Subunits: trimer; trimer (homotrimer, the active site lies within a positively charged cleft formed at the subunit-subunit interface)
Crystal structure: by the sitting-drop, vapour-diffusion method using 0.00l ml of protein solution; LpxA in complex with UDP-GlcNAc, modelling
Names used: LpxA; UDP-N-acetylglucosamine acyltransferase

Williams, A.H.; Immormino, R.M.; Gewirth, D.T.; Raetz, C.R. Structure of UDP-N-acetylglucosamine acyltransferase with a bound antibacterial pentadecapeptide (2006), Proc. Natl. Acad. Sci. USA, 103, 10877-10882.
Organisms: Escherichia coli
Protein: lpxA (P0A722) (gene lpxA)
Natural substrates and products: (R)-3-hydroxytetradecanoyl-[acyl-carrier protein] + UDP-N-acetyl-alpha-D-glucosamine -> [acyl-carrier protein] + UDP-3-O-(3-hydroxytetradecanoyl)-N-acetyl-alpha-D-glucosamine (LpxA is essential for the growth of Escherichia coli, and is important in lipid A biosynthesis, overview)
Substrates and products: (R)-3-hydroxytetradecanoyl-[acyl-carrier protein] + UDP-N-acetyl-alpha-D-glucosamine -> [acyl-carrier protein] + UDP-3-O-(3-hydroxytetradecanoyl)-N-acetyl-alpha-D-glucosamine (i.e. (R)-3-hydroxymyristoyl-[acyl-carrier protein], the enzyme catalyzes the first step of lipid A biosynthesis, the transfer of the (R)-3-hydroxyacyl chain from (R)-3-hydroxytetradecanoyl-[acyl-carrier protein] to the glucosamine 3-OH group of UDP-GlcNAc)
Inhibitors (-): peptide 920 (pentadecapeptide NH2-SSGWMLDPIAGKWSR-COOH, the enzyme binds peptide 920 with three peptides, each of which adopts a beta-hairpin conformation, bound per LpxA trimer, the peptides are located at the interfaces of adjacent subunits in the vicinity of the three active sites, each peptide interacts with residues from both adjacent subunits, noncovalent interaction and binding structure, overview)
Ki: inhibition kinetics; 0.00005 mM for peptide 920 (pH 8.0, 30°C)
KM: 0.005 mM for (R)-3-hydroxytetradecanoyl-[acyl-carrier protein] (pH 8.0, 30°C)
Subunits: trimer (homotrimer, LpxA contains an unusual, left-handed parallel beta-helix fold, crystal structure analysis)
pH optimum: 8 (assay at)
Temperature optimum: 30 °C (assay at)
Crystal structure: purified enzyme LpxA in a complex with inhibitor peptide 920, 20 mg/ml protein in solution with a 25fold molar excess of peptide 920 of 12.5 mM, crystal growth at 18°C, hanging drop vapor diffusion method, mixing of 0.002 ml protein solution with 0.002 ml of 0.81.8 M phosphate buffer, pH 6.36.9, and 30-35% DMSO, about 2 weeks, X-ray diffraction structure determination and analysis at 1.8 A resolution, molecular replacement using crystal structure PDB ID code 1LXA, determined at 2.6 A resolution
Application: drug development (the enzyme is a target for design of inhibitors with antibiotic potency)
Names used: LpxA; UDP-N-acetylglucosamine acyltransferase

Williams, A.H.; Raetz, C.R. Structural basis for the acyl chain selectivity and mechanism of UDP-N-acetylglucosamine acyltransferase (2007), Proc. Natl. Acad. Sci. USA, 104, 13543-13550.
Organisms: Escherichia coli
Protein: lpxA (P0A722)
Substrates and products: (R)-3-hydroxymyristoyl-[acyl-carrier protein] + UDP-N-acetyl-alpha-D-glucosamine -> [acyl-carrier protein] + UDP-3-O-(3-hydroxymyristoyl)-N-acetyl-alpha-D-glucosamine (first step in lipid A biosynthesis); R-3-hydroxydecanoyl-[acyl carrier protein] + UDP-N-acetylglucosamine -> [acyl-carrier protein] + UDP-3-O-hydroxydecanoyl-N-acetylglucosamine (first step in lipid A biosynthesis)
Crystal structure: by using the hanging drop vapor diffusion method, in the presence of a 25-fold molar excess of either UDP-3-O-(R-3-hydroxymyristoyl)-GlcNAc or UDP-3-O-(R-3-hydroxydecanoyl)-GlcNAc, structures show how LpxA selects for 14-carbon R-3-hydroxyacyl chains and reveal two modes of UDP binding
Application: medicine (structures helps to design new inhibitors that target LpxA, antibiotics)
Names used: LpxA; UDP-N-acetylglucosamine acyltransferase

Gong, H.; Murphy, P.W.; Langille, G.M.; Minielly, S.J.; Murphy, A.; McMaster, C.R.; Byers, D.M. Tryptophan fluorescence reveals induced folding of Vibrio harveyi acyl carrier protein upon interaction with partner enzymes (2008), Biochim. Biophys. Acta, 1784, 1835-1843.
Organisms: Escherichia coli
Function: physiological function (acyl-carrier protein (ACP), a small 8-10 kDa component of the type II dissociated fatty acid synthase system, of Vibrio harveyi interacts with LpxA and induces ACP-folding)
Names used: LpxA

Robins, L.I.; Williams, A.H.; Raetz, C.R. Structural basis for the sugar nucleotide and acyl-chain selectivity of Leptospira interrogans LpxA (2009), Biochemistry, 48, 6191-6201.
Organisms: Leptospira interrogans
Protein: lpxA (Q8EZA6)
Substrates and products: (3R)-3-hydroxylauroyl-methylphosphopantetheine + UDP-2-acetamido-3-amino-2,3-dideoxy-alpha-D-glucopyranose -> methylphosphopantetheine + UDP-3-N-((3R)-3-hydroxylauroyl)-2-acetamido-3-amino-2,3-dideoxy-alpha-D-glucopyranose (synthetic (3R)-3-hydroxylauroyl-methylphosphopantetheine is an excellent alternative donor substrate for LiLpxA); (R)-3-hydroxylauroyl-[acyl-carrier protein] + UDP-2-acetamido-3-amino-2,3-dideoxy-alpha-D-glucopyranose -> [acyl-carrier protein] + UDP-3-N-((3R)-3-hydroxylauroyl)-2-acetamido-3-amino-2,3-dideoxy-alpha-D-glucopyranose (LiLpxA is highly selective for (R)-3-hydroxylauroyl-[acyl-carrier protein] and UDP-2-acetamido-3-amino-2,3-dideoxy-alpha-D-glucopyranose)
KM: 0.004 mM for 3R-3-hydroxylauroyl-methylphosphopantetheine
Specific activity: 3 µmol/min/mg (using synthetic (3R)-3-hydroxylauroyl-methylphosphopantetheine + UDP-2-acetamido-3-amino-2,3-dideoxy-alpha-D-glucopyranose as a substrate the specific activity is comparable to substrates (3R)-3-hydroxylauroyl-[acyl-carrier protein] + UDP-2-acetamido-3-amino-2,3-dideoxy-alpha-D-glucopyranose)
Subunits: homotrimer (in aqueous solution, shown by gel filtration)
pH optimum: 8 (assay at)
Temperature optimum: 30 °C (assay at)
Crystal structure: crystal structures of free LiLpxA and its complexes with its product UDP-3-N-((R)-3-hydroxylauroyl)-GlcNAc3N and with its substrate (R)-3-hydroxylauroyl-methylphosphopantetheine are presented. The selectivity of LiLpxA for UDPGlcNAc3N may be explained by the orientation of the backbone carbonyl group of Q68, which differs by 82° from the corresponding Q73 carbonyl group in Escherichia coli LpxA. This arrangement provides an extra hydrogen-bond acceptor for the 3-NH2 group of UDP-GlcNAc3N in LiLpxA. The R-3-hydroxylauroyl selectivity of LiLpxA is explained by the position of the K171 side chain, which limits the length of the acyl-chain-binding groove. H120 functions as a catalytic base
Cloning: expressed in Escherichia coli
Purification: ion-exchange-chromatography and gel filtration
Names used: LiLpxA

Choi, J.H.; May, B.C.; Govaerts, C.; Cohen, F.E. Site-directed mutagenesis demonstrates the plasticity of the beta helix: implications for the structure of the misfolded prion protein (2009), Structure, 17, 1014-1023.
Organisms: Escherichia coli
Protein: lpxA (P0A722)
Variants: G189S (Escherichia coli strain SM101 is deficient in LpxA activity due to a G189S inactivating mutation. Enzymatic activity is restored when the mutant strain is transformed with a wild-type bearing plasmid is inactive); G52L/R58L (residue tolerance in the beta-helical domain: mutation is tolerated); G52V/R58V (residue tolerance in the beta-helical domain: mutation is tolerated); G52W/R58W (residue tolerance in the beta-helical domain: mutation is tolerated); G57P/N51P (residue tolerance in the beta-helical domain: mutation is not tolerated); H125A (H125 is an important residue at the active site its mutation eliminates activity. Mutant shows significant growth reduction after introduction into Escherichia coli strain SM101 bearing a defective LpxA gene (G189S), and under novobiocin supplementation); H53I/D59I (residue tolerance in the beta-helical domain: mutation is tolerated); H53V/D59V (residue tolerance in the beta-helical domain: mutation is tolerated); I20R (mutation in the hydrophobic residue in the beta-helical core located in rung 2: LpxA is active); I2R (mutation in the hydrophobic residue in the beta-helical core located in rung 1: LpxA is active); I38R (mutation in the hydrophobic residue in the beta-helical core located in rung 3: LpxA is partially active); I56A (mutation in the hydrophobic core of the beta-helical domain: LpxA activity is not significantly affected compared to wild-type); I56D/I62D (residue tolerance in the beta-helical domain: mutation is not tolerated); I56E/I62E (residue tolerance in the beta-helical domain: mutation is not tolerated); I56G (mutation in the hydrophobic core of the beta-helical domain: LpxA activity is decreased compared to wild-type); I56G/I62G (residue tolerance in the beta-helical domain: mutation is tolerated); I56H/I62H (residue tolerance in the beta-helical domain: mutation is not tolerated); I56K/I62K (residue tolerance in the beta-helical domain: mutation is not tolerated); I56N (mutation in the hydrophobic core of the beta-helical domain: LpxA activity is decreased compared to wild-type); I56N/I62N (residue tolerance in the beta-helical domain: mutation is tolerated); I56P/I62P (residue tolerance in the beta-helical domain: mutation is not tolerated); I56Q (mutation in the hydrophobic core of the beta-helical domain: LpxA activity is decreased compared to wild-type); I56Q/I62Q (residue tolerance in the beta-helical domain: mutation is tolerated); I56R (mutation in the hydrophobic core of the beta-helical domain: LpxA activity is completely abolished compared to wild-type); I56R (mutation in the hydrophobic residue in the beta-helical core located in rung 4: LpxA is inactive); I56R/I62R (residue tolerance in the beta-helical domain: mutation is not tolerated); I56S/I62S (residue tolerance in the beta-helical domain: mutation is tolerated); I56W/I62W (residue tolerance in the beta-helical domain: mutation is not tolerated); I56Y/I62Y (residue tolerance in the beta-helical domain: mutation is not tolerated); I86R (mutation in the hydrophobic residue in the beta-helical core located in rung 5: LpxA is inactive); I86R (residue is located in the fifth rung of the beta-helical domain in the hydrophobic core of a beta helix, mutant is improperly folded, destabilized and its enzymatic activity is decreased. Mutant shows significant growth reduction after introduction into Escherichia coli strain SM101 bearing a defective LpxA gene (G189S), and under novobiocin supplementation); K55D/E61D (residue tolerance in the beta-helical domain: mutation is tolerated); K55P/E61P (residue tolerance in the beta-helical domain: mutation is not tolerated); a recombinant prion protein-LpxA protein is generated, in which a PrP fragment that is thought to be essential for the conformational conversion is incorporated into the beta-helical domain of LpxA. Partial Lpxa enzymatic activity is observed, suggesting that the beta-helical structure may be able to accommodate a portion of the prion protein sequence and, as a corollary, that a prion protein fragment may adopt left-handed parallel beta helix (LbetaH) architecture
Variants: P10A/P28A/P34A/P183A (proline mutation at the turn region of the beta-helical domain: mutant shows lower activity compared to wild-type); P28A/P34A (proline mutation at the turn region of the beta-helical domain: mutant shows greater activity than the P10A/P28A/P34A/P183A mutant); T54D/N60D (residue tolerance in the beta-helical domain: mutation is not tolerated); T54E/N60E (residue tolerance in the beta-helical domain: mutation is not tolerated); T54G/N60G (residue tolerance in the beta-helical domain: mutation is tolerated); T54H/N60H (residue tolerance in the beta-helical domain: mutation is not tolerated); T54K/N60K (residue tolerance in the beta-helical domain: mutation is not tolerated); T54M/N60M (residue tolerance in the beta-helical domain: mutation is tolerated); T54P/N60P (residue tolerance in the beta-helical domain: mutation is not tolerated); T54Q/N60Q (residue tolerance in the beta-helical domain: mutation is tolerated); T54R/N60R (residue tolerance in the beta-helical domain: mutation is not tolerated); T54W/N60W (residue tolerance in the beta-helical domain: mutation is not tolerated); T54Y/N60Y (residue tolerance in the beta-helical domain: mutation is not tolerated); V111R (mutation in the hydrophobic residue in the beta-helical core located in rung 6: LpxA is inactive); V129R (mutation in the hydrophobic residue in the beta-helical core located in rung 7: LpxA is inactive); Y66F/Y77F/Y219F/Y223F/Y243H (all but one tyrosine residues are mutated. Mutant shows growth similar to wild-type after introduction into Escherichia coli strain SM101 bearing a defective LpxA gene (G189S), and under novobiocin supplementation)
Subunits: trimer (SDS-PAGE, 3 * 30000 Da)
Molecular weight: 28000 Da (SDS-PAGE); 30000 Da (SDS-PAGE, 3 * 30000 Da); 90000 Da (gel filtration)
Temperature optimum: 30 °C (folding assay is performed at 30°C)
Cloning: expressed in Escherchia coli as a His-tagged fusion protein
Purification: using Ni-NTA chromatography and gel filtration. Around 15 mg of purified protein is obtained from 1 l of bacterial culture
Names used: LpxA; UDP-N-acetylglucosamine acyltransferase

Jenkins, R.J.; Dotson, G.D. Dual targeting antibacterial peptide inhibitor of early lipid a biosynthesis (2012), ACS Chem. Biol., 7, 1170-1177.
Organisms: Escherichia coli
Inhibitors (-): FITC-P920 (i.e. FITC-(beta)SSGWMLDPIAGKWSRNH2, fluoresecent-labeled peptide); measurement of binding of fluorescein-labeled peptide to acyltransferase by measuring the changes in fluorescence polarization, KD values, overview. No inhibition of LpxA by SENNFMLPLLPL-NH2, i.e. peptide RJPXD34; P920 (i.e. SSGWMLDPIAGKWSR); RJPXD31 (i.e. QHFMVPDINDMQ-NH2); RJPXD33 (i.e. TNLYMLPKWDIP-NH2, a peptide identified from a phage-bound random peptide library screen uing Escherichia oli strain XL-1 Blue, binds to UDP-3-O-(R-3-hydroxyacyl)GlcN N-acyltransferase, LpxD, and UDP-N-acetylglucosamine acyltransferase, LpxA. RJPXD33 binds to LpxA in a competitive fashion with P920)
IC50: 0.019 mM for RJPXD33 (pH 7.5, 30°C)
Function: metabolism (acyltransferases LpxA and LpxD catalyze functionally similar acylations of their respective UDP-glucosamine-based substrates using R-3-hydroxymyristoyl-ACP as the acyl donor in the Kdo2-lipid A biosynthesis in Escherichia coli)
pH optimum: 7.5 (activity assay at); 8 (binding assay at)
Temperature optimum: 30 °C (assay at)
Cloning: recombinant expresssion
Application: drug development (development of small molecule, dual-binding LpxA/LpxD inhibitors as novel antimicrobials)
Names used: LpxA; UDP-N-acetylglucosamine acyltransferase

Jenkins, R.J.; Dotson, G.D. A continuous fluorescent enzyme assay for early steps of lipid A biosynthesis (2012), Anal. Biochem., 425, 21-27.
Organisms: Escherichia coli
Protein: strain MG1655, gene lpxA
Natural substrates and products: an (R)-3-hydroxytetradecanoyl-[acyl-carrier protein] + UDP-N-acetyl-alpha-D-glucosamine -> an [acyl-carrier protein] + UDP-3-O-(3-hydroxytetradecanoyl)-N-acetyl-alpha-D-glucosamine
Substrates and products: an (R)-3-hydroxytetradecanoyl-[acyl-carrier protein] + UDP-N-acetyl-alpha-D-glucosamine -> an [acyl-carrier protein] + UDP-3-O-(3-hydroxytetradecanoyl)-N-acetyl-alpha-D-glucosamine (assay is optimal at 10 nM LpxA)
KM: Michaelis-Menten steady-state kinetics of LpxA, overview
Function: evolution (the enzymes in early lipid A biosynthesis are highly conserved in gram-negative pathogens. LpxA and LpxD are structurally homologous possessing the unique left-handed beta-helix fold, which stems from an extensive hexapeptide repeat motif in their respective primary amino acid sequences); metabolism (UDP-N-acetylglucosamine acyltransferase, LpxA, catalyzes the first step of lipid A biosynthesis); physiological function (UDP-GlcNAc is acylated at the 3-hydroxyl through a thermodynamically unfavorable reaction catalyzed by the type II acyl carrier protein-dependent UDP-N-acetylglucosamine acyltransferase, LpxA, first step in biosynthesis of lipid A and essential for survival among Gram-negative bacteria that synthesize lipopolysaccharide. Lipopolysaccharide contains the glycolipid lipid A, which anchors it to the membrane through fatty acyl chains, a core polysaccharide region, and an O-antigen repeat. Lipid A is an essential moiety necessary for survival of the bacterium and further plays a crucial role in natural antibacterial resistance and bacterial sepsis)
pH optimum: 8 (assay at)
Temperature optimum: 25 °C (assay at)
Cloning: gene lpxA, cloning from strain strain MG1655, subcloning in strain XL-1 Blue, expression in Escherichia coli strain BL21-AI/pET24a
Purification: recombinant LpxA from Echerichia coli strain BL21-AI/pET24a by Reactive Green 19 affinity chromatography, dialysis, and ion exchange chromatography
Application: drug development (Lpxa is a viable target for antimicrobial drug development)
Names used: LpxA; type II ACP-dependent UDP-N-acetylglucosamine acyltransferase; type II acyl carrier protein-dependent UDP-N-acetylglucosamine acyltransferase; UDP-N-acetylglucosamine acyltransferase

Joo, S.H.; Chung, H.S.; Raetz, C.R.; Garrett, T.A. Activity and crystal structure of Arabidopsis thaliana UDP-N-acetylglucosamine acyltransferase (2012), Biochemistry, 51, 4322-4330.
Organisms: Arabidopsis thaliana
Protein: LPXA (Q9SU91)
Natural substrates and products: an (R)-3-hydroxytetradecanoyl-[acyl-carrier protein] + UDP-N-acetyl-alpha-D-glucosamine <=> an [acyl-carrier protein] + UDP-3-O-(3-hydroxytetradecanoyl)-N-acetyl-alpha-D-glucosamine
Substrates and products: an (R)-3-hydroxytetradecanoyl-[acyl-carrier protein] + UDP-N-acetyl-alpha-D-glucosamine <=> an [acyl-carrier protein] + UDP-3-O-(3-hydroxytetradecanoyl)-N-acetyl-alpha-D-glucosamine (specificity for (R)-3-hydroxymyristoyl-ACP over other chain lengths in vitro)
Function: evolution (the overall structure of AtLpxA is very similar to that of Escherichia coli LpxA, EcLpxA, with an alpha-helical-rich C-terminus and characteristic N-terminal left-handed parallel beta-helix. All key catalytic and chain length determining residues of EcLpxA are conserved in AtLpxA,but AtLpxA has an additional coil and loop added to the N-terminal left-handed parallel beta-helix not seen in EcLpxA); active site structure of AtLpxA, overview
Variants: Arabidopsis thaliana lpxA complements an Escherichia coli mutant lacking the chromosomal lpxA and promotes the synthesis of lipid A in vivo similar to the lipid A produced in the presence of Escherichia coli lpxA
pH optimum: 7.4 (assay at)
Temperature optimum: 30 °C (assay at)
Crystal structure: purified recombinant LpxA, sitting drop vapor diffusion method, mixing of AtLpxA at 18 mg/mL in 10 mM potassium phosphate buffer, pH 7.0, 200 mM KCl, and 20% glycerol, in a 1:1 ratio with precipitant solution containing 0.5 M ammonium sulfate, 0.1 M sodium citrate, pH 5.6, and 1.0 M lithium sulfate monohydrate, equilibration at 20°C, 1-2 days, X-ray diffraction structure determination and analysis at 2.1 A resolution
Cloning: gene lpxA, excluding the region encoding the predicted signal peptide (residues 2-32), expression of the plant enzyme in Escherichia coli strain C41(DE3). Functional expression of AtlpxA in and complementation of the constructed lpxA Escherichia coli knockout mutant strains
Purification: recombinant LpxA, excluding the region encoding the predicted signal peptide (residues 2-32), from Escherichia coli strain C41(DE3) by Reactive Green 19 affinity chromatography and gel filtration to homogeneity
Names used: LpxA; UDP-N-acetylglucosamine acyltransferase

Das, A.; Mukhopadhyay, C. LpxA: a natural nanotube (2010), Biopolymers, 93, 845-853.
Organisms: Escherichia coli
Function: UDP-N-acetylglucosamine 3-O-acyltransferase is a protein with a left-handed parallel beta-helix, which is a natural nanotube associated with unusual high stability, molecular dynamics simulations using LpxA crystal structure, PDB ID 1LXA, and formation of a dynamical cross-correlation map, overview. Construction of the unfolding conformational energy landscape identifies the probable intermediates that can appear in the unfolding pathway of the protein, unfolding kinetics of the three-stranded beta-sheet protein, overview
Subunits: homotrimer
Names used: LpxA; UDP-N-acetylglucosamine 3-O-acyltransferase

Shapiro, A.B.; Ross, P.L.; Gao, N.; Livchak, S.; Kern, G.; Yang, W.; Andrews, B.; Thresher, J. A high-throughput-compatible fluorescence anisotropy-based assay for competitive inhibitors of Escherichia coli UDP-N-acetylglucosamine acyltransferase (LpxA) (2013), J. Biomol. Screen., 18, 341-347.
Organisms: Escherichia coli
Natural substrates and products: an (R)-3-hydroxytetradecanoyl-[acyl-carrier protein] + UDP-N-acetyl-alpha-D-glucosamine <=> an [acyl-carrier protein] + UDP-3-O-(3-hydroxytetradecanoyl)-N-acetyl-alpha-D-glucosamine
Substrates and products: development of a fluorescence polarization assay, detecting displacement of a fluorescently labeled peptide inhibitor based on the previously reported inhibitor peptide 920 by active site ligands, for high-throughput screening of LpxA competitve inhibitors, overview
Inhibitors (-): DL-3-hydroxymyristic acid (competitive versus TAMRA peptide); HM-UNAG peptide; HMA peptide; development of a fluorescence polarization assay, detecting displacement of a fluorescently labeled peptide inhibitor, based on inhibitor peptide 920 C-terminal 12 residues WMLDPIAGKWSR, by active site ligands, for high-throughput screening of LpxA competitve inhibitors, overview. Abilities of several ligands to compete with TAMRA peptide for binding to Escherichia coli LpxA. Acyl carrier protein does not significantly affect the inhibitory potencies; peptide 920 (i.e. pentadecapeptide 920, with C-terminus WMLDPIAGKWSR, competitive versus peptide inhibitors derived from its own C-terminal sequence); TAMRA peptide (ability of the TAMRA-peptide to inhibit the catalytic activity); UDP-3-O-(R-3-hydroxymyristoyl)-N-acetylglucosamine (competitive versus TAMRA peptide); UDP-N-acetylglucosamine (competitive versus TAMRA peptide); UNAG peptide
IC50: 0.00006 mM for peptide 920 (forward reaction, pH 7.0, 22°C, versus TAMRA peptide); 0.00014 mM for HM-UNAG peptide (forward reaction, pH 7.0, 22°C, versus TAMRA peptide, in absence of holo-ACP); 0.00015 mM for TAMRA peptide (forward reaction, pH 7.0, 22°C); 0.0002 mM for UDP-3-O-(R-3-hydroxymyristoyl)-N-acetylglucosamine (pH 7.0, 22°C); 0.000238 mM for HM-UNAG peptide (forward reaction, pH 7.0, 22°C, versus TAMRA peptide, in presence of holo-ACP); 0.00051 mM for peptide 920 (forward reaction, pH 7.0, 22°C, versus TAMRA peptide, in presence of holo-ACP); 0.0006 mM for peptide 920 (forward reaction, pH 7.0, 22°C, versus 0.001 mM UNAG peptide); 0.00073 mM for peptide 920 (forward reaction, pH 7.0, 22°C, versus TAMRA peptide, in absence of holo-ACP); 0.000923 mM for peptide 920 (forward reaction, pH 7.0, 22°C, versus 5 mM UNAG peptide); 0.047 mM for HMA peptide (forward reaction, pH 7.0, 22°C, versus TAMRA peptide, in absence of holo-ACP); 0.05 mM for DL-3-hydroxymyristic acid (pH 7.0, 22°C); 0.063 mM for HMA peptide (forward reaction, pH 7.0, 22°C, versus TAMRA peptide, in presence of holo-ACP); 5.8 mM for UNAG peptide (forward reaction, pH 7.0, 22°C, versus TAMRA peptide, in absence of holo-ACP); 6 mM for UDP-N-acetylglucosamine (pH 7.0, 22°C); 6.6 mM for UNAG peptide (forward reaction, pH 7.0, 22°C, versus TAMRA peptide, in presence of holo-ACP)
Function: metabolism (LpxA is the first enzyme in the biosynthetic pathway for the Lipid A component of the outer membrane lipopolysaccharide); physiological function (LpxA catalyzes the condensation of UDP N-acetylglucosamine with R-3-hydroxymyristic acid from R-3-hydroxymyristoyl-acyl carrier protein in the biosynthesis of lipopolysaccharide)
pH optimum: 7 (assay at, binding measurements are performed at pH 8.0)
Temperature optimum: 22 °C (assay at room temperature)
Application: drug development (LpxA is a potential target for antibacterial drug discovery)
Names used: LpxA; UDP-N-acetylglucosamine acyltransferase

Li, C.; Guan, Z.; Liu, D.; Raetz, C.R. Pathway for lipid A biosynthesis in Arabidopsis thaliana resembling that of Escherichia coli (2011), Proc. Natl. Acad. Sci. USA, 108, 11387-11392.
Organisms: Arabidopsis thaliana
Protein: LPXA (Q9SU91) (gene lpxA, isozymes LpxA1 and LpxA2)
Natural substrates and products: an (R)-3-hydroxytetradecanoyl-[acyl-carrier protein] + UDP-N-acetyl-alpha-D-glucosamine <=> an [acyl-carrier protein] + UDP-3-O-(3-hydroxytetradecanoyl)-N-acetyl-alpha-D-glucosamine
Function: metabolism (LpxA catalyzes the first step in lipid A biosynthesis, pathway overview)
Localisation: mitochondrion
Source tissue: seedling
Cloning: gene lpxA, five AtLpxC orthologues located in a 68-kb region on chromosome one, DNA and amino acid sequence determination and analysis, sequence comparison
Names used: LpxA

Ngo, A.; Fong, K.T.; Cox, D.L.; Chen, X.; Fisher, A.J. Structures of Bacteroides fragilis uridine 5-diphosphate-N-acetylglucosamine (UDP-GlcNAc) acyltransferase (BfLpxA) (2015), Acta Crystallogr. Sect. D, 71, 1068-1076.
Organisms: Bacteroides fragilis, Bacteroides fragilis DSM 2151
Protein: lpxA (Q5LH16) [Bacteroides fragilis, Bacteroides fragilis DSM 2151]
Metals and ions: Ca2+ (calcium ions are observed on the threefold axis to help stabilize the trimeric assembly, crystallization data) [Bacteroides fragilis]
Crystal structure: structures of ligand-free and UDP-GlcNAc-bound enzyme. The enzyme crystallizes in a cubic space group, with the crystallographic threefold axis generating the biological functional homotrimer and with each monomer forming a nine-ring left-handed beta-helical fold in the N-terminus followed by an alpha-helical motif in the C-terminus. Calcium ions are observed on the threefold axis to help stabilize the trimeric assembly [Bacteroides fragilis]
Names used: LpxA [Bacteroides fragilis]